photosynthesis light reactions (PWY-101)

Organism: Pseudomonas aeruginosa PAO1
Source: PAMDB

Proteins
probable NADH-ubiquinone/plastoquinone oxidoreductase (PA1883); FprA NADPH:ferredoxin reductase; NADP+-dependent ferredoxin reductase; FPR (fprA, PA3397)

Metabolites
H+; NADP+; NADPH; H2O; oxygen